# MED1
Organism: Homo sapiens
Protein name: Mediator of RNA polymerase II transcription subunit 1

Ligands in cell-cell communication lists:
CLCF1 (Cardiotrophin-like cytokine factor 1): listed by Qiao 2014